Felbamate metabolism
Organism: Homo sapiens. WikiPathways WP2816.
Classified as: xenobiotic metabolic pathway; nervous system drug pathway

CYP metabolism of felbamate, with the metabolites 2-hydroxyfelbamate, p-hydroxyfelbamate, and 3-Hydroxy-2-phenylpropylcarbamate. The last further metabolizes to 3-carbamoyl-2-phenylpropionaldehyde, atropaldehyde, and 3-carbamoyl-2-phenylpropionic acid.

Interactions (the order is not curated; it follows the arrows of the diagram):
1. Felbamate => p-hydroxyfelbamate (catalysed by (CYP3A4, CYP2E1))
2. Felbamate => 3-Hydroxy-2-phenylpropyl carbamate (PMID 11823110)
3. Felbamate => 2-hydroxyfelbamate (catalysed by (CYP3A4, CYP2E1))
4. 3-Hydroxy-2-phenylpropyl carbamate => 3-carbamoyl-2-phenyl propionaldehyde (catalysed by 1.1.1.1)
5. 3-carbamoyl-2-phenyl propionaldehyde => atropaldehyde
6. 3-carbamoyl-2-phenyl propionaldehyde => 3-carbamoyl-2-phenyl propionic acid (catalysed by 1.2.1.5)

Genes and proteins (2): CYP3A4, CYP2E1

Metabolites: atropaldehyde, 3-Hydroxy-2-phenylpropyl carbamate, 3-carbamoyl-2-phenyl propionic acid, 3-carbamoyl-2-phenyl propionaldehyde, p-hydroxyfelbamate, Felbamate, 2-hydroxyfelbamate

References:
- Glue P et al. (1997) Pharmacokinetic interactions with felbamate. In vitro-in vivo correlation. Clin Pharmacokinet. PMID 9314612
- Husain Z et al. (2002) Felbamate-induced apoptosis of hematopoietic cells is mediated by redox-sensitive and redox-independent pathways. Epilepsy Res. PMID 11823110